aeruginosin A (cpd22655) in ModelSEED biochemistry

formula C14H11N3O2, charge 0, mass 253.0; SMILES Cn1c2cc(=[NH2+])ccc-2nc2c(C(=O)[O-])cccc21; InChIKey BYCCNAAWRIKPAF-UHFFFAOYSA-N

MetaCyc CPD-10379

Formed in:
- H2O [inside] + ATP [inside] + aeruginosin A [outside] => ADP [inside] + Phosphate [inside] + H+ [inside] + aeruginosin A [inside] (rxn18602, EC 3.6.3.23)